Cell division control protein 42 (Cell division control protein 42 CDC42, CDC42, UniProt P19073)

Organism: Saccharomyces cerevisiae S288C

Regulation
Signaling mucin HKR1 activates (+) Cell division control protein 42
Cell division control protein 24 CDC 24 activates (+) Cell division control protein 42
Cell division control protein 42 activates (+) Serine/threonine-protein kinase STE20
Cell division control protein 42 activates (+) Serine/threonine-protein kinase CLA4
Signaling mucin MSB2 activates (+) Cell division control protein 42
STE50 activates (+) Cell division control protein 42
High osmolarity signaling protein SHO1 activates (+) Cell division control protein 42
Cell division control protein 42 activates (+) Protein BMH1
Cell division control protein 42 activates (+) Protein BMH2
Rho-type GTPase-activating protein 1 inhibits (-) Cell division control protein 42
Rho-type GTPase-activating protein 2 inhibits (-) Cell division control protein 42
GTPase-activating protein BEM3 inhibits (-) Cell division control protein 42
Cell division control protein 42 activates (+) Protein BNI1
Cell division control protein 42 activates (+) BNI1-related protein 1
Cell division control protein 42 activates (+) GTPase-activating protein BEM2/IPL2

Function
Involved in development of cell polarity during the cell division cycle, and essential for bud emergence. Affects signaling in the pheromone-response pathway through the STE20 protein kinase. Negatively regulated by the GTPase-activating proteins RGA1, BEM3, and BEM4.